# N-Methyl-1-(3,4-methylenedioxyphenyl)-2-butanamine
KEGG compound C22786
Also called: MBDB; N-Methyl-alpha-ethyl-3,4-methylenedioxyphenethylamine

[Properties]
- Formula: C12H17NO2
- Exact mass: 207.1259
- Mol weight: 207.27

[Classification]
- Narcotics and psychotropics in Japan [br08308.html] > Narcotics by Cabinet Order Article 1 (163 substances)

[Cross-references]
- CAS: 103818-46-8
- PubChem: 497620141
